fat-5 (Delta(9)-fatty-acid desaturase fat-5, G5ED44), Caenorhabditis elegans

Lipid metabolism enzyme curated in SwissLipids (SLP:000000269). Curated reactions: 4.

1. 2 [Fe(II)-cytochrome b5] + 2 H(+) + hexadecanoyl-CoA + O2 => (9Z)-hexadecenoyl-CoA + 2 [Fe(III)-cytochrome b5] + 2 H2O (RHEA:36932)
2. 2 [Fe(II)-cytochrome b5] + 2 H(+) + O2 + tetradecanoyl-CoA => (9Z)-tetradecenoyl-CoA + 2 [Fe(III)-cytochrome b5] + 2 H2O (RHEA:36940)
3. 2 [Fe(II)-cytochrome b5] + 2 H(+) + O2 + pentadecanoyl-CoA => (9Z)-pentadecenoyl-CoA + 2 [Fe(III)-cytochrome b5] + 2 H2O (RHEA:36956)
4. 2 [Fe(II)-cytochrome b5] + 2 H(+) + heptadecanoyl-CoA + O2 => (9Z)-heptadecenoyl-CoA + 2 [Fe(III)-cytochrome b5] + 2 H2O (RHEA:36952)